A compound

[Properties]
* Formula: C4H5O5R

[Reactions]
* 2-Alkylmalic acid <=> this compound (R08681, EC 5.4.4.-)
* this compound <=> Aliphatic oxo acid + CO2 (R08682, EC 1.1.1.-)

Name of this compound: 3-Alkylmalic acid
KEGG compound C17264

[Comment]
* Generic compound in reaction hierarchy

[Cross-references]
* PubChem: 96023671
* ChEBI: 80995
